A KEGG ortholog group

Reactions catalysed
  P1,P4-Bis(5'-adenosyl)tetraphosphate + H2O <=> 2 ADP (R00125)

Pathways
  Purine metabolism (map00230)
  Metabolic pathways (map01100)

The ortholog described above: bis(5'-nucleosyl)-tetraphosphatase (symmetrical)
KEGG ortholog K28933
Symbol: yqeK
EC: 3.6.1.41

Genes in model organisms
  Bacillus subtilis subsp. subtilis 168: yqeK
